Caption: Biosynthetic pathways leading to Arabidopsis cuticular wax components. The acyl reduction pathway yields primary alcohols with even carbon numbers as well as the corresponding wax esters. The decarbonylation pathway leads to the formation of alkanes, secondary alcohols, and ketones with odd carbon numbers. In the decarbonylation pathway, only the reactions modifying 30:0 acyl CoA are shown to illustrate the formation of products with prevalent chain lengths. The proposed action of MAH1 in the decarbonylation pathway is indicated.
Paper: The Cytochrome P450 Enzyme CYP96A15 Is the Midchain Alkane Hydroxylase Responsible for Formation of Secondary Alcohols and Ketones in Stem Cuticular Wax of Arabidopsis. Stephen Greer, et al. Plant Physiol. 2007 Nov;145(3):653-667. PMC2048791, F1
Pathway figure: Biosynthetic pathways leading to Arabidopsis cuticular wax components
